Type: synthetic organic

Targets:
CaS receptor [CASR] (allosteric modulator, positive; pEC50 7.6-8.1; human; PMID 21239511)
CaS receptor [CASR] (allosteric modulator, positive; pKB 6.3-6.4; human; PMID 25220431, 27002221)

Ligand: AC265347